Increase, Mutations leads to Increase, lung cancer
Key event relationship 1984, AOP-Wiki
Upstream event: Increase, Mutations
Downstream event: Increase, lung cancer

Taxa (evidence): human (high), mouse (high), rat (high)
Life stages: All life stages (high)
Sex: Male (high)

Part of:
- Deposition of energy leading to lung cancer (AOP 272)

Description:
A mutation occurs when there is a change in the DNA sequence. In some cases, mutations are silent and do not cause any functional changes in the cell; in other cases, mutations may have catastrophic consequences. If these errors occur in genes implicated in critical regulatory pathways such as DNA repair mechanisms, cell-cycle checkpoints, apoptosis, or telomere length genes, then the cells are generally more susceptible to carcinogenesis (Chen et al. 1990; Hei et al. 1994; Kronenberg et al. 1995; Zhu et al. 1996, NRC 1999). The result of disrupting these regulatory pathways is ultimately the abnormal accumulation of malignant cells that may lead to cancer. Lung cancer in particular may occur if catastrophic mutations occur in cells of the lung.

Biological plausibility:
The biological rationale for linking mutations to lung cancer is strongly supported by the literature. Numerous studies and reviews are available on this topic.
There is evidence that mutation patterns may be specific to cancer type. Results from large bioinformatics-based studies have suggested that each cancer may have a characteristic mutation fingerprint. Twenty-one mutation signatures were detected upon analysis of approximately 7000 samples with nearly 5 million mutations across 30 different cancer categories, with each cancer type displaying a different profile of mutation signatures (Alexandrov et al. 2013). Similarly, analysis of approximately 2100 genomes across 9 different cancers also identified numerous mutation signatures that, in combination, were able to differentiate between cancer types (Jia et al. 2014). Lung adenocarcinoma and lung squamous cell carcinoma, for example, shared two of the same mutational signatures, but were ultimately found to have different overall profiles; lung adenocarcinoma had four mutation signatures, and lung squamous cell carcinoma had three (Alexandrov et al. 2013; Jia et al. 2014). Likewise lung small cell carcinoma had only two signatures, one of which was associated with smoking and was shared with both lung adenocarcinoma and lung squamous cell carcinoma (Alexandrov et al. 2013). There were also 39 significant associations found between mutational signatures and driver mutations upon analysis of nearly 8000 cancer exomes across 26 types of cancer, suggesting that the mutation signatures may be informative as to biological processes occurring in cancer (Poulos et al. 2018).
Mutations are thought to be at the heart of many of the features associated with tumours. In a report on the hallmarks of cancer by Hanahan and Weinburg (2011), the six original hallmarks were identified as sustained proliferative signalling, evading growth receptors, activating invasion and metastasis, enabling replicative memory, inducing angiogenesis, and resisting cell death; two new emerging hallmarks of cancer were identified as deregulating cellular energetics and avoiding immune destruction. One of the ‘enabling characteristics’ proposed to be underlying these key cancer hallmarks was genome instability/mutations (Hanahan and Weinberg 2011). This suggests that many of the processes involved in tumourigenesis are facilitated by accumulating mutations that confer a survival advantage to the cells, allowing for the development of cancer (Vogelstein and Kinzler 2004; Hanahan and Weinberg 2011). Cancer thus arises from a large accumulation of genetic abnormalities over time, rather than one single detrimental mutation (Vogelstein and Kinzler 2004); these abnormalities may occur at the level of the nucleotides, the chromosomes, or the transcriptome (Larsen and Minna 2011). Many of the cancer-enabling mutations are found in tumour suppressor genes (TSGs), proto-oncogenes, or caretaker/stability genes (Vogelstein and Kinzler 2004; Larsen and Minna 2011).
TSGs have been compared to the brakes in a car (Vogelstein and Kinzler 2004), as they are genes that typically prevent proliferation and, in some cases, promote apoptosis. They thus play an important role in negatively regulating cellular growth. This preventative function is especially important in situations where DNA is damaged, as the products of TSGs will stop the cell from undergoing mitosis and may even initiate apoptotic pathways in order to avoid the propagation of damaged DNA. Mutations that reduce the activity of or completely inactivate TSGs may thus promote tumourigenesis by removing cell proliferation checkpoints and blocking apoptotic pathways (Vogelstein and Kinzler 2004; Panov 2005; Sanders and Albitar 2010). For TSGs to contribute to cancer development, however, generally both copies of the allele must be disrupted (Vogelstein and Kinzler 2004; Larsen and Minna 2011); this typically occurs through the loss of an entire chromosomal segment containing one allele and an inactivating or activity-reducing mutation that occurs in the second allele (such as missense mutations in a critical residue, mutations that produce a truncated protein, or deletions/insertions) (Vogelstein and Kinzler 2004). In lung cancer, some of the commonly inactivated TSGs include TP53, RB1, STK11, CDKN2A, FHIT, RASSF1A and PTEN (Larsen and Minna 2011).
If TSGs are the brakes for cellular proliferation, proto-oncogenes have been described as the gas pedal (Vogelstein and Kinzler 2004). Mutations in proto-oncogenes that render these genes constitutively or abnormally active may result in high rates of cellular proliferation,, thus supporting tumourigenesis (Vogelstein and Kinzler 2004; Larsen and Minna 2011). These mutations could be in the form of chromosomal translocations, gene amplifications, or mutations that affect critical segments for activity regulation. In contrast to TSGs, an activating mutation in one allele is often adequate to increase proliferation rates in the cell (Vogelstein and Kinzler 2004). Thus mutations in proto-oncogenes are frequently found in cancers, particularly in solid tumours such as non-small cell lung carcinoma (NSCLC) (Danesi et al. 2003). Some commonly activated proto-oncogenes in lung cancer include EGFR, ERBB2, MYC, KRAS, MET, CCND1, CSK4, MET, and BCL2 (Larsen and Minna 2011) .
Overall, TSGs and proto-oncogenes are similar in that they both increase the number of tumour cells through increasing proliferation, decreasing cell death, or by increasing angiogenesis in the area (thus enabling nutrient delivery) (Vogelstein and Kinzler 2004). In addition, mutations to caretaker/stability genes may also play a role in promoting cancer. These genes function differently from TSGs and proto-oncogenes in tumourigenesis in that they facilitate the accumulation of mutations. In normal situations, caretaker/stability genes are involved in the detection, repair and prevention of DNA damage (Vogelstein and Kinzler 2004; Hanahan and Weinberg 2011). Genes involved in mismatch repair (MMR), nucleotide excision repair (NER) and base-excision repair (BER) pathways are examples of caretaker/stability genes (Vogelstein 2004). Mutations in these genes may compromise aspects of DNA repair—the detection of damage, the initiation of repair, the repair process itself, or the removal of mutagens that could possibly damage DNA—thus allowing for more mutations to accumulate than usual (Hanahan and Weinberg 2011). All genes across the genome are equally susceptible to gaining increased mutations when caretaker/stability genes are not functioning properly; however, only mutations that affect TSGs and proto-oncogenes contribute to tumourigenesis (Vogelstein and Kinzler 2004). Similar to TSGs, generally both alleles of the caretaker/stability genes must be disrupted for the gene function to be lost (Vogelstein and Kinzler 2004; Hanahan and Weinberg 2011).
According to the COSMIC database (https://cancer.sanger.ac.uk/cosmic) the TSG TP53 and the proto-oncogenes KRAS and EGFR are identified as the top three mutations found in lung cancer. Numerous epidemiological reports and analyses of lung tumours have confirmed this finding, as have many studies involving in vitro and in vivo manipulation of these genes.
The transcription factor TP53 is amongst the most commonly mutated TSGs in not only lung cancer (Varella-garcia 2009; Sanders and Albitar 2010; George et al., 2015) (COSMIC database, https://cancer.sanger.ac.uk/cosmic), but also human cancers in general (Iwakuma 2007, Kim 2018, Hollstein 1991). TP53, which produces the protein p53, plays a role in controlling cell cycling and promoting apoptosis in times of cellular or genotoxic stress (Danesi et al. 2003; Vogelstein and Kinzler 2004; Panov 2005; Iwakuma and Lozano 2007; Varella-garcia 2009; Larsen and Minna 2011; Cortot et al. 2014; Kim and Lozano 2018). It acts as a checkpoint for passing into the G2 phase of the cell cycle in order to prevent cells with damaged DNA from undergoing mitosis (Danesi et al. 2003; Panov 2005). If DNA damage is detected by p53 at this checkpoint, p53 is responsible for arresting the cell and either activating genes responsible for DNA repair or activating apoptotic pathways (Panov 2005; Larsen and Minna 2011). Mutations in TP53 that disrupt the function of p53 thus allow for unrestricted cellular proliferation and promotion of tumourigenesis (Iwakuma and Lozano 2007; Kim and Lozano 2018), as cells are no longer stopped at the G2 checkpoint. Loss of this checkpoint also supports tumourigenesis by allowing potentially damaged DNA to be used in mitosis, thus increasing the likelihood of mutation accumulation (Danesi et al. 2003). The function of p53 may be disrupted by complete deletion of TP53, but it is more often affected by mutations, especially missense rather than null mutations. In the case of mutant p53 production, the altered protein may be able to bind to different partners and alter the expression of different genes, thus displaying a gain-of-function phenotype (Kim and Lozano 2018).
Mutations in TP53 are very common in lung cancer (Varella-garcia 2009), occurring in more than two-thirds of patients (Massion and Carbone 2003). In one study that looked at the genomes of small cell lung cancer (SCLC) samples, 100% of those without chromotrhipsis were found to have mutations in the TP53 gene (George et al., 2015). Mutant TP53 is especially common in smokers and in aggressive tumours (Varella-garcia 2009). It is thought that loss of p53 function is an early occurrence in lung cancer, and may be associated with deregulation of telomerase activity (Danesi et al. 2003). Low levels of p14arf, which is the product of CDKN2A (Cortot et al. 2014), another commonly mutated TSG in NSCLC (Sanders and Albitar 2010), and SCLC (George et al., 2015), may further exacerbate the cellular consequences of a mutated p53. Normally, p14arf plays a role in stabilizing and activating p53; tumourigenesis is thus particularly encouraged when mutations are present that cause not only the downregulation of p14arf and/or p53, but also the upregulation of proto-oncogenes (Cortot et al. 2014).
KRAS is one of the most commonly mutated members of the RAS family in lung cancer (Varella-garcia 2009; Sanders and Albitar 2010). Mutations in this gene have been reported in at least 20% of NSCLC cases (Massion and Carbone 2003; Sanders and Albitar 2010; Cortot et al. 2014; Wang et al. 2018), and are most frequently found in lung adenocarcinomas (Massion and Carbone 2003). KRAS is classified as a proto-oncogene and encodes a G-protein that plays an important role in signal transduction, especially in differentiation, proliferation and survival pathways (Varella-garcia 2009). When a signal that promotes cellular growth is detected, KRAS, which is attached to the inner side of the cellular membrane, is activated and binds to GTP. Using its inherent GTPase activity to hydrolyze GTP to GDP, KRAS interacts with its downstream partner, Raf 1, before returning to an inactive state. The signal, meanwhile, is propagated all the way to the nucleus by downstream kinases, eventually leading to the activation and translocation of MAPK to the nucleus to stimulate pro-proliferation activities. Mutations in KRAS may result in GTPase errors such that GTP remains bound to KRAS (Panov 2005) and the protein remains constitutively active, thus extending pro-proliferative signalling indefinitely (Panov 2005; Varella-garcia 2009). Mutated KRAS may also play a role in mediating cell invasion through epithelial mesenchymal transition (EMT), as seen in cases of NSCLC (Wang et al. 2018). This is supported by a study in which KRAS was identified as a cancer driver in cell invasion, as well as pathways related to hypoxia, inducing angiogenesis, and blocking apoptosis (Cava et al. 2018).
EGFR is classified as a receptor tyrosine kinase and a proto-oncogene. When activated by phosphorylation, EGFR plays an important role in stimulating cellular proliferation and survival using the RAS-REF-MEK and PI3K-AKT-mTOR pathways (Danesi et al. 2003; Varella-garcia 2009; Sanders and Albitar 2010). When inactive, these receptors exist in monomeric form; upon binding of a ligand, receptors will homo- or hetero- dimerize to active the tyrosine kinase domain. This leads to autophosphorylation, and a downstream signalling cascade that eventually results in pro-proliferative activities in the nucleus (Danesi et al. 2003). Mutations affecting this pathway may support tumourigenesis (Danesi et al. 2003; Sanders and Albitar 2010) by increasing cellular proliferation, inducing angiogenesis, stimulating metastasis and inhibiting apoptosis (Danesi et al. 2003). In lung cancer specifically, EGFR mutations have been found in approximately one third of adenocarcinoma patients (Cai et al. 2013; Cortot et al. 2014). In a study composed only of non-smoker NSCLC patients, EGFR mutations were likewise present in nearly half of the patients (Kim et al. 2012). Most EGFR mutations result in overexpression of EGFR (Varella-garcia 2009). In general, lung cancer patients with mutations resulting in the amplification of EGFR have a more negative prognosis (Varella-garcia 2009; Sanders and Albitar 2010).
Cancers are also known to obtain specific driver mutations that play a major role in tumourigenesis and help to drive carcinogenic pathways. Driver mutations allow for the continued aberrant signalling by mutated proteins, and as such, they sustain tumour growth. In NSCLC, important driver mutations include rearrangements in ALK, RET, and ROS1; mutations in AKT1, BRAF, DDR2, EGFR, HER2, KRAS, MEK1, NRAS, PIK3CA, and PTEN; and amplifications in FGFR1 and MET. In general, the majority of NSCLC tumours harbour only one of these driver mutations (Larsen and Minna 2011).
The presence of these mutations may affect several signalling pathways associated with cancer development. Examples include the PI3K-AKT-mTOR pathway and RAS-REF-MEK pathway. Mutations affecting factors involved in the PI3K-AKT-mTOR pathway tend to result in increased cell proliferation, growth and survival; thus mutations that cause constitutive or uncontrolled activation of this pathway may result in tumour growth (Varella-garcia 2009; Sanders and Albitar 2010; Larsen and Minna 2011). For example, activating PIK3CA mutations and inactivating PTEN mutations are associated with increased activity of the PI3K-AKT-mTOR pathway(Sanders and Albitar 2010; Larsen and Minna 2011); the opposite effects are shown when PIK3CA is inhibited (Kang et al., 2005; Cheng et al., 2014). Activity of this signalling pathway can also be stimulated by interactions involving IGF1R, PDGF, EGFR, EGF, TNF-alpha, PI3Ks, PDK-1 and Akt/PKB (Varella-garcia 2009). Specifically in lung cancer, this pathway is thought to be activated relatively early in the pathogenesis process (Larsen 2011). Similarly, activity of the RAS-REF-MEK pathway helps to direct cell growth, differentiation, and prevent apoptosis (McCubrey et al., 2006). This pathway functions through activated receptor tyrosine kinases, which allow RAS GTPases to bind GTP and ultimately activate MEK and ERK signalling cascades. Alterations to this pathway, such as the presence of activating KRAS mutations that cause irreversible binding of GTP and thus increased signalling activity, may result in tumour formation (Sanders and Albitar 2010)(; McCubrey et al., 2006). This pathway is often found to be activated in lung cancer, especially when KRAS obtains activating mutations (Larsen and Minna 2011).

Empirical evidence:
There is moderate empirical evidence supporting the relationship between the frequency of mutations and the incidence of lung cancer. The evidence presented below is summarized in table 10, here (click link). There is little empirical evidence available supporting a dose and incidence concordance, some empirical evidence supporting a temporal concordance, and strong empirical evidence supporting essentiality. Several review papers provide summaries of the relationship between these two key events. Genetic abnormalities found in lung cancer that result in genomic instability are discussed by Massion (2003). Several radon-specific review papers are also available that discuss available evidence for the link between radon exposure, mutation induction and lung carcinogenesis across a variety of models (Jostes 1996; Robertson et al. 2013).
Dose and Incidence Concordance
There is a lack of empirical evidence to show dose and incidence concordance between mutations and lung cancer, particularly in the field of ionizing radiation. As described above, numerous studies are available that highlight mutation signatures in different tumours with strong evidence linking specific mutations to cancer incidence, radiation exposure to mutation frequency, and radiation exposure to cancer incidence. However, there is a lack of studies that assess whether increasing doses of a stressor, such as ionizing radiation, translate into dose-dependent changes in mutation frequencies and dose-dependent changes in cancer incidences.
Attempts were thus made to identify studies using similar radiological and biological conditions that assessed either mutation frequency or cancer incidence independently. Using this strategy, two studies were found that addressed the link between mutations and cancer with increasing doses of radiation. In these two complementary studies, a microbeam system was used to precisely and selectively expose the nuclei of cells to a specific number of alpha particles. Upon exposure to 1 - 8 individual alpha particles, there was a dose-dependent increase in the number of S1- mutations in hybrid hamster-human cells (AL) (Hei et al. 1997). This correlated well with a study conducted by Miller et al., that showed an increase in the frequency of oncogenic transformations in mouse fibroblasts (C3H10T1/2 ) within that same dose range (Miller et al. 1999).
Likewise, side-by-side comparisons of other studies using comparable radiation doses and biological systems also provide evidence of a dose-dependent relationship between mutation frequency and oncogenic potential. Exposure of two different cell lines, Chinese hamster embryonal lung fibroblasts and normal human bronchial epithelial cells, to gamma-ray radiation at doses between 0 and 6 Gy resulted in dose-dependent increases in mutations in both cell types (Suzuki and Hei 1996; Canova et al. 2002). Radiation in the range of 0 and 6 Gy can thus induce dose-dependent increases in mutation frequencies; in vitro treatment with similar radiation doses can also evoke cancer-like changes. For example, exposure of bronchial epithelial cells to 0.3 or 0.6 Gy of radiation from helium-4 ions resulted in cells with tumour-like characteristics (Hei et al. 1994)). Similarly, C3H10T1/2 fibroblasts exposed to several types of ions at varying LETs displayed dose-dependent increases in oncogenic transformations between 0 - 1 Gy for all radiation conditions tested (Miller et al. 1999).
Analyses of lung cancer incidences in radon-exposed rats and humans equally echo these results. There was a dose-dependent increase in lung cancer incidence in rats exposed to radon and radon progeny at levels of 25 - 3000 working level months (WLM) (Monchaux et al. 1994). (One WLM is calculated based on 170 hours of exposure to one working level (WL), and 1 WL refers to the equivalent of 1.3 x105 MeV of alpha particle energy in 1 L of air.) Damage from 1 WLM is thought to be equivalent to 0.8 - 10.0 mGy (Jostes 1996), which corresponds to 100 - 1250 WLM/Gy; thus 25 WLM is equivalent to 0.02 - 0.25 Gy, and 3000 WLM is equivalent to 2.4 - 30 Gy. In epidemiological studies of uranium miners exposed to radon radiation within this exposure range, there was a dose-dependent increase in the relative risk of lung cancer with increasing cumulative radon exposure (Lubin et al. 1995; Ramkissoon et al. 2018).
Further support for this relationship can be derived from a study using a known tobacco carcinogen, NNK. Exposure of Gprc5a knock-out mice to NNK increased both the somatic mutation burden and the rate of tumourigenesis in the lungs of these mice relative to saline-treated controls (Fujimoto et al. 2017).
There are also several studies showing that successive addition of mutations in vitro or in vivo result in increased oncogenic potential. The sequential accrual of mutations in TP53, KRAS, and EGFR to immortalized human bronchial epithelial cells resulted in cells that were increasingly more oncogenic (Sato et al. 2006). In a similar study using small airway epithelial cells, the accumulation of hTERT, CDK4, p53 and KRAS manipulations plus the addition of manipulations to either PIK3KA, CYCLIN-D1, or LKB2 was successful in producing fully malignant cells (Sasai et al. 2011). Furthermore, in vivo mouse models that required Cre to induce mutations selectively in the lungs also found a relationship between the induction of mutations and lung tumours. In bitransgenic mice engineered such that ingestion of doxycycline (a tetracycline analog) induced expression of mutant K-Ras4b in type II pneumocytes of the lung, addition of a second mutation (specifically a constitutive deletion in either TP53 or Ink4A/Arf) resulted in a faster rate of lung tumourigenesis (Fisher et al. 2001). Similarly, a faster rate of lung tumourigenesis was also achieved when higher intratracheal doses of Cre-carrying adenoviruses were delivered to the lungs of transgenic mice with Cre-inducible mutations in KRAS and TP53 (Kasinski and Slack 2012).
Temporal Concordance
There is some empirical evidence of temporal concordance between mutations and lung cancer incidence. Mutations have been shown to occur prior to lung tumourigenesis, but the exact period of time between mutation incidence and cancer development is difficult to pinpoint and appears to be affected by a variety of different factors. Results from a number of different studies, however, are in general agreement that the accumulation of oncogenic traits in vitro occurs weeks after mutations are induced (Miller et al. 1995; Hei et al. 1997; Miller et al. 1999), while in vivo tumourigenesis is not evident for weeks, months or even years after mutations are induced/accumulated (Hei et al. 1994; Monchaux et al. 1994; Lubin et al. 1995; Fisher et al. 2001; Kasinski and Slack 2012; Fujimoto et al. 2017).
Essentiality
In contrast to sparse studies indicating dose and incidence concordance between mutations and cancer, there are many different studies showing essentiality of mutations for the induction of lung cancer, especially for mutations in TP53, KRAS, and EGFR. The conceptual ‘removal’ or ‘blocking’ of these mutations using conditional knock-out models, inducible mutation models, and treatment with various antagonizing and agonizing compounds has been observed to reverse or prevent lung tumourigenesis in vivo.
In general, there are strong links between mutations in TP53 and tumourigenesis. A review of results from experiments involving in vivo p53 mouse models found that mice with dysfunctional/null p53 resulted in more tumourigenesis than mice with functional or semi-functional p53. The results of these studies demonstrate that mutant or absent p53 has a key role in promoting tumour growth (Iwakuma and Lozano 2007). Restoration of p53 function may cause tumour regression, as evidenced in a study using a conditional TP53 knock-out mouse model. All of the mice in the study had confirmed tumour growth, and restoring p53 function by tamoxifen injection decreased tumour size in 7 of 10 tumours by 46 - 100% (Ventura et al. 2007).
Similar results were found in a Phase 1 clinical trial specifically examining lung cancer. Seven NSCLC patients with metastatic or recurring lung tumours that had been unresponsive to previous treatments and that harboured mutations in TP53 were included in the study. The clinical trial was designed to examine the effect of delivering functional, wild-type p53 to the tumours by direct injection of a retroviral vector carrying p53 into the tumour, with the goal of restoring p53 function. All patients showed evidence of gene transfer. Four weeks post-treatment, tumours in six of these patients showed increased apoptosis; furthermore, the tumour had also regressed in three patients and stabilized in three patients (Roth et al. 1996).
Mutations in TP53 have also been examined alongside KRAS mutations. In one particular study, transgenic mice were engineered such that ingestion of doxycycline (an analogue of tetracycline) induced mutant K-Ras4b expression specifically in type II pneumocytes of the lung. Activation of this mutant K-Ras4b, in turn, resulted in lung tumourigenesis two months later. Addition of a constitutive deletion in TP53 or Ink4A/Arf resulted in a faster rate of tumourigenesis, such that tumours were present one month after the activation of mutant K-Ras4b. Analogous to the above studies where restoration of normal p53 resulted in tumour regression, the tumour growth in this study was reversed when doxycycline was withdrawn and the expression of mutant K-Ras4b was effectively stopped; the same regression was observed both with and without the constitutive deletion (Fisher et al. 2001).
Likewise, lung tumours resulting from mutations in TP53 and/or KRAS may be prevented or reversed using microRNAs (miRNAs) that are linked with p53 and KRAS regulation. Two miRNAs were examined: miR-223-3p and miR-34a. The connection between miR-223-3p, p53 and tumourigenesis was explored in a study using lung squamous cell carcinoma tumours, NSCLC cell lines with mutant p53, and mouse xenograft models using nude mice inoculated with primary human lung squamous cell carcinoma tumour fragments. In general, miR-223-3p expression was found to be significantly decreased in tumours of human origin and in successful mouse xenografts. When miR-223-3p expression was examined in relation to TP53 mutational status, miR-223-3p expression was significantly lower in the tumours with mutant p53 relative to those with wild-type p53. Confirming this reciprocity, silencing the mutant TP53 in NSCLC cell lines using short interfering RNA (siRNA) significantly increased miR-223-3p expression. Similarly, transfection of NSCLC cells with a vector to overexpress the mutant p53 resulted in decreased miR-223-3p expression. This led to experiments involving the in vivo treatment of the xenograft tumours with a miR-223-3p agonist. In comparison to non-agonist treated tumours, treatment with the miR-223-3p agonist resulted in not only increased expression of miR-223-3p, but also significant decreases in tumour weight, tumour volume and p53 expression (Luo et al. 2019).
Comparable results were found in a study using a mouse model with Cre-inducible heterozygous mutations in both KRAS and TP53. Intratracheal delivery of Cre via an adenovirus directly to the lungs resulted in significant tumour growth in the lungs after several weeks. When the mice were treated with a lentivirus carrying miR-34a at the same time as the Cre-adenovirus, there were significantly fewer tumours found in the treated animals, and the lungs of the treated animals were significantly smaller than the tumour-burdened, inflamed lungs of the untreated group. Furthermore, treatment with miR-34a 10 weeks after delivery of the Cre-adenovirus resulted in tumour regression by 4 weeks post-treatment, with tumour numbers and sizes decreasing significantly to near baseline levels in treated mice relative to the untreated controls (Kasinski and Slack 2012).
Tumour regression has also been achieved using the EGFR inhibitor EGF816. Multiple rodent xenograft models, with tumours derived from several cell lines with different EGFR mutations, were examined after administration of EGF816. Relative to rodents treated with vehicle, those treated with the inhibitor showed a reduction in tumour growth over 14, 18 or 21 days of treatment. In most cases, there was a dose-dependent increase in tumour regression, such that tumours were smaller in animals given higher doses of the inhibitor (Jia et al. 2016).
In contrast, the process of tumourigenesis may be expediated by addition of a carcinogen. Exposure of Gprc5a knock-out mice to a known carcinogen, NNK, resulted in a faster rate of lung tumourigenesis and more somatic mutations. Mice treated with NNK for 2 months showed increased tissue abnormalities within 1 month of treatment and detectable tumours by 3 months. At 6 months post-treatment, all NNK-exposed mice were presenting with lung adenocarcinomas, and the tumour burden significantly increased from 6 to 7 months post-treatment. In comparison, saline-treated controls had very few tissue abnormalities present at 7 months post-treatment, and did not develop adenocarcinomas until 16 months post-treatment. The NNK-treated animals also showed an increased somatic mutation burden at 5 - 7 months post-treatment relative to saline-treated controls at 16+ months post-treatment (Fujimoto et al. 2017).

Uncertainties and inconsistencies:
Uncertainties and inconsistencies in this KER are as follows:
- Tumours often have many different mutations present, some at such low levels that they are very difficult to detect. This is an issue, as these low-level mutants may still play a significant role in tumour growth, relapse and resistance to therapy. There has been some improvement in detecting these mutations with new technologies such as consensus sequencing-based error-correction approaches (Salk et al. 2018).
- Opposing results were found for two studies examining TP53 mutations in lung tumours from New Mexico uranium miners. In an earlier study by Vahakangas (1992), lung tumours were examined from 19 underground miners exposed to an average of 111 WLM of radon. Seven of the tumours harboured a TP53 mutation, but none of the mutations were found to be G to T transversions in the coding strand of TP53. In contrast, a study by Taylor (1994) that examined TP53 mutations in lung tumours of 29 New Mexico uranium miners exposed to an average of 1,382 WLM of radiation found that 16 of the TP53 mutations were G to T transversions at codon 249. An in vitro study using normal human bronchial epithelial cells irradiated with alpha particles equivalent to 1,460 WLM (4 Gy) was also performed, mimicking the above studies. The resulting irradiated cells exhibited malignant characteristics such as distinct morphology, a high rate of mitosis, and an extended lifespan. The mutational analysis, however, was in agreement with the results from Vahakangas(1992) , as there were no G to T transversions found at codon 249 and codon 250 of TP53 (Hussain et al. 1997).

Known modulating factors:
There are known modulating factors that affect the relationship between mutations and lung cancer. Overall, increasing age is correlated with more mutations (Tomasetti et al. 2013), and a higher incidence of cancer has been documented in those exposed to radiation at a younger age (Bijwaard et al. 2001). A direct relationship has also been established between the degree of tissue damage in the respiratory structures and the consumption of cigarettes (Auerbach et al. 1957). Furthermore, mutations linked to lung cancer are more common in specific groups of people. EGFR mutations have been found more frequently in non-smokers (Lim et al. 2009; Sanders and Albitar 2010; Paik et al. 2012; Cortot et al. 2014), adenocarcinoma patients (Lim et al. 2009; Sanders and Albitar 2010), and females (Lim et al. 2009; Cortot et al. 2014). In general, KRAS mutations are more common in smokers (Paik et al. 2012; Cortot et al. 2014); however, the KRAS G12D transition variant is more common in non-smokers, while the G12V transversion variant is more common in smokers (Paik et al. 2012). Patients with stage I NSCLC also tend to have more frequent mutations in KRAS compared to patients at a higher stage (Cortot et al. 2014). Although TP53 mutations are not associated with smoking status overall, G to T transversions were found to be more common in smokers (Cortot et al. 2014).

Quantitative understanding:
Quantitative understanding of the relationship between mutation frequency and lung cancer incidence is not well-defined. Although it is well known that mutations are linked with cancer incidence and that some mutations are more common or specific to certain types of cancer, it is difficult to precisely predict cancer incidence from the somatic mutation frequency. A review paper by Saini (2018) discusses mutation loads in healthy and cancerous cells and methods of measuring these mutations. Interestingly, pre-cancerous, healthy cells are thought to be responsible for generating the majority of somatic mutations found in tumours (Tomasetti et al. 2013).
Mutation frequencies for healthy and cancerous cells are summarized in the table below.
Reference | Summary
Milholland et al., 2017 | Observation of somatic mutation rates in healthy human & mouse cells observed: human cells: 2.8x10-7 mutations per base pair and 2.66x10-9 mutations per base pair per mitosis. Mouse cells: 4.4 x 10-7 mutations per base pair and 8.1 x 10-9 mutations per base pair per mitosis.
Vogelstein, 2004 | Tumor mutation rates are thought to be similar to mutation rates in healthy human cells of a similar number of generations. Observation of 1 mutation per megabase pair.
Saini, 2018 | Somatic mutations in cancerous cells, 100 to 106 mutations per genome.
Alexandrov, 2013 | Somatic mutations in cancerous cells, 0.001 to > 400 mutations per megabase pair. Higher mutation frequencies in cancers that are linked to environmental causes (e.g. lung cancer).
Danesi, 2003 | Clinical detection of lung cancer observed 10-20 genetic events.

Response-response relationship:
Studies assessing the nature of the relationship between mutation frequencies and cancer incidence directly are difficult to locate. There are, however, separate studies that assess the relationship between radiation exposure and mutation frequencies, and the relationship between radiation exposure and lung cancer incidence. More research is required to directly assess the response-response relationship between mutations and lung cancer.
Mutation frequencies were found to increase in a positive, dose-dependent manner with increasing gamma-ray radiation doses between 0 Gy and 6 Gy in Chinese hamster embryonal lung fibroblasts (Canova et al. 2002) and normal human bronchial epithelial cells (Suzuki and Hei 1996). Similarly, fibroblasts exposed to a number of different ions of varying LETs were found to have a positive, dose-dependent relationship between oncogenic transformations and radiation doses ranging from 0 - 1 Gy (Miller et al. 1995). This positive, dose-dependent relationship was also found between the incidence of lung cancer in rats and their cumulative radon exposure between 25 and 3000 WLM (Monchaux et al. 1994). (According to a conversion factor from Jostes (Jostes 1996), 25 WLM is equivalent to 0.02 - 0.25 Gy, and 3000 WLM is equivalent to 2.4 - 30 Gy.) Furthermore, two epidemiological studies examining lung cancer in radon-exposed uranium miners found a positive, linear relationship between the relative risk of lung cancer and the cumulative radon exposure (Lubin et al. 1995; Ramkissoon et al. 2018).

Time scale:
It is difficult to pinpoint exact time scales in terms of how long it takes for lung cancer to develop after mutations are accumulated. Differing experimental or biological conditions may modify the time scale between these events, making it challenging to predict exactly when tumours will develop. Another level to this challenge is the difficulty in pinpointing exactly when mutations occur after exposure to a stressor. Synthesis of results from various studies highlights this variety in time scales between stressor exposure, mutation induction and tumourigenesis.
Studies examining the time scale between mutations and lung cancer generally agree that tumourigenesis occurs at least weeks or months after the induction of mutations. In cells whose nuclei were precisely irradiated with 1 - 8 alpha particles, mutations were evident 2 weeks after irradiation (Hei et al. 1997). Oncogenic transformations, however, were not evident until 7 weeks after irradiation (Miller et al. 1999). Likewise, xenografts using human bronchial epithelial cells that were transformed into tumour cells by irradiation resulted in detectable tumours in Nu/Nu mice within 13 weeks of injection; the tumours grew to diameters of 0.6 - 0.7 cm by 6 months post-injection (Hei et al. 1994). In Gprc5a knock-out mice, there were tissue abnormalities present in approximately 10% of mice at 10-11 months of age, but spontaneous tumours did not develop until at least 20 months of age. Exposure of these mice to known tobacco carcinogen NNK from 2 - 4 months of age resulted in a faster rate of tumourigenesis, with tissue abnormalities present in roughly 65% of the population by 1 month post-exposure (5 months of age), and adenocarcinomas in approximately 15% of the population by 3 months post-exposure (7 months of age). At 6 months post-exposure (10 months of age), 100% of the population presented with adenocarcinomas; one month later, there was a significant increase in the tumour burden. Furthermore, somatic mutation burdens in NNK-treated mice between the ages of 9 and 11 months were higher relative to untreated mice of at least 20 months of age (Fujimoto et al. 2017). Moreover, epidemiological analysis of radon-exposed uranium miners found that the relative risk of lung cancer was amplified with increasing years of radon exposure (Lubin et al. 1995).
Cre-inducible transgenic mouse models of lung cancer are likewise useful for highlighting that mutations precede lung tumourigenesis. In the presence of Cre-induced mutant K-Ras4b expression, focal hyperplasia lesions were present within 7 - 14 days of expression induction, and tumours were present by 2 months post-induction. In animals with an additional constitutive mutation, tumours were present within 1 month of mutant K-Ras4b expression (Fisher et al. 2001). Likewise, clinically detectable lung cancer was present in the lungs of transgenic mice with Cre-inducible KRAS and TP53 mutations within 15 to 37 weeks of the mutations being expressed, depending on the dose of Cre-carrying adenovirus used (Kasinski and Slack 2012).

Feedback loops:
Not identified.

Taxonomic applicability:
The domain of applicability applies to mammals, including rodents and humans.

References:
Alexandrov, L.B. et al. (2013), "Signatures of mutational processes in human cancer.", Nature 500:415-421, doi:10.1038/nature12477.
Auerbach, O. et al. (1957), "Changes in Relation in the Bronchial Epithelium to Smoking and Cancer of the Lung.", N. Engl. J. Med., 256:97-104
Beir V. (1999), "The Mechanistic Basis of Radon-Induced Lung Cancer.", https://www.ncbi.nlm.nih.gov/books/NBK233261/.
Bijwaard, H., P. Brugmans & P. Leenhouts (2001), "A consistent two-mutation model of lung cancer for different data sets of radon-exposed rats.", Biophysik, 40(4):269-77, doi:10.1007/s00411-001-0118-3.
Cai, G. et al. (2013), "Identification of EGFR Mutation, KRAS Mutation, and ALK Gene Rearrangement in Cytological Specimens of Primary and Metastatic Lung Adenocarcinoma.", Cancer Cytopathol., 121(9):500-507, doi:10.1002/cncy.21288.
Canova, S. et al. (2002), "Minisatellite and HPRT Mutations in V79 And Human Cells Irradiated with Gamma Rays.", Radiat Prot. Dosimetry, 99:207–209. doi: 10.1093/oxfordjournals.rpd.a006763
Cava, C. et al. (2018), "Integration of multiple networks and pathways identifies cancer driver genes in pan-cancer analysis.", BMC Genomics, 19(1):25, doi:10.1186/s12864-017-4423-x.
Chen, D.J. et al. (1992), "Mutagenic effects of alpha particles in normal human skin fibroblasts.", United States: Battelle Press., 26(18):569-580.
Cheng, H. et al. (2014), "Targeting the PI3K/AKT/mTOR pathway: potential for lung cancer treatment. Lung cancer management.", Lung Cancer Manag., 3(1):67-75, doi: 10.2217/lmt.13.72.
Cortot, A.B. et al. (2014), "Mutation of TP53 and Alteration of p14 arf Expression in EGFR- and KRAS -Mutated Lung Adenocarcinomas.", Clinical Lung Cancer, 15(2):124–130, doi:10.1016/j.cllc.2013.08.003.
Danesi, R. et al. (2003), "Pharmacogenetics of Anticancer Drug Sensitivity in Non-Small Cell Lung Cancer." 55(1):57-103. doi:10.1124/pr.55.1.4.57.
Fisher, G.H. et al. (2001), "Induction and apoptotic regression of lung adenocarcinomas by regulation of a K-Ras transgene in the presence and absence of tumor suppressor genes.", Genes Dev., 15(24):3249–3262, doi:10.1101/gad.947701.NSCLCs.
Fujimoto, J. et al. (2017), "Development of Kras mutant lung adenocarcinoma in mice with knockout of the airway lineage-specific gene Gprc5a.", Int. J. Cancer, 141(8):1589–1599, doi:10.1002/ijc.30851.
George, J. et al., (2015), Comprehensive genomic profiles of small cell lung cancer., Nature. 524(7563):47-53. doi:10.1038/nature14664.
Hanahan, D. & R.A. Weinberg (2011), "Review Hallmarks of Cancer: The Next Generation.", Cell. 144(5):646–674. doi:10.1016/j.cell.2011.02.013.
Hei, T.K et al. (1994), "Malignant transformatin of human bronchial epithelial cells by radon-simulated α-particles.", Carcinogenesis 15(3):431-437, doi: 10.1093/carcin/15.3.431.
Hei, T.K. et al. (1997), "Mutagenic effects of a single and an exact number of particles in mammalian cells.", Proceedings of the National Academy of Sciences, 94(8):3765-3770. doi:10.1073/pnas.94.8.3765.
Hei, T.K., L.X. Zhu & C.A. Waldren (1994), "Molecular mechanisms of mutagenesis by radiation of different qualities.", Pp 171-176 in Molecular Mechanisms in Radiation Mutagenesis and Carcinogenesis,Chadwick KH, Cox R, Leehouts HP, Thacker J, eds. Brussels: European Commission.
Hussain, S.P. et al. (1997), "Radon and lung carcinogenesis: mutability of p53 codons 249 and 250 to 238 Pu α-particles in human bronchial epithelial cells.", Carcinogenesis, 18(1):121–125.
Iwakuma, T. & G. Lozano (2007), "Crippling p53 activities via knock-in mutations in mouse models.", Oncogene, 26(15):2177–2184. doi:10.1038/sj.onc.1210278.
Jia, P., W. Pao & Z. Zhao (2014), "Patterns and processes of somatic mutations in nine major cancers.", BMC Med. Genomics, 7(1):1–11, doi:10.1186/1755-8794-7-11.
Jia, Y. et al. (2016), "EGF816 Exerts Anticancer Effects in Non – Small Cell Lung Cancer by Irreversibly and Selectively Targeting Primary and Acquired Activating Mutations in the EGF Receptor.", Cancer Res., 76(6):1591–1602. doi:10.1158/0008-5472.CAN-15-2581.
Jostes, R.F. (1996), "Genetic, cytogenetic, and carcinogenic effects of radon: a review.", Mutat. Res. / Rev. in Genet. Toxicol. 340(2-3):125–139. doi: 10.1016/s0165-1110(96)90044-5.
Kang, S., A.G. Bader & P.K. Vogt (2005), "Phosphatidylinositol 3-kinase mutations identified in human cancer are oncogenic.", Proceedings of the National Academy of Sciences of the United States of America,102(3): 802-7. doi: 10.1073/pnas.0408864102.
Kasinski, A.L. & F.J. Slack (2012), "miRNA-34 Prevents Cancer Initiation and Progression in a Therapeutically Resistant K-ras and p53-Induced Mouse Model of Lung Adenocarcinoma.", Cancer Res., 72(11):5576–5587, doi:10.1158/0008-5472.CAN-12-2001.
Kim, H.R. et al. (2012), "Distinct Clinical Features and Outcomes in Never-Smokers With Nonsmall Cell Lung Cancer Who Harbor EGFR or KRAS Mutations or ALK Rearrangement.", Cancer, 118(3):729–739, doi:10.1002/cncr.26311.
Kim, M.P. & G. Lozano (2018), "Mutant p53 partners in crime.", Nat Publ Gr. 25(1):161–168. doi:10.1038/cdd.2017.185.
Kronenberg, A. et al. (1995), "Heavy ion mutagenesis: linear energy transfer effects and genetic linkage.", Radiat. Environ. Biophys. Biophysik, 34(2):73-8. doi:10.1007/BF01275209.
Larsen, J.E. & J. Minna (2011), "Molecular Biology of Lung Cancer: Clinical Implications.", Clin. Chest Med., 32(4):703–740. doi:10.1016/j.ccm.2011.08.003.
Lim, E.H. et al. (2009), "Using Whole Genome Amplification (WGA) of Low-Volume Biopsies to Assess the Prognostic Role of EGFR, KRAS, p53, and CMET mutations in advanced-stage non-small cell lung cancer (NSCLC).", J. Thorac. Oncol. 4(1):12–21. doi:10.1097/JTO.0b013e3181913e28.
Lovly, C., L. Horn & W. Pao (2018), "Molecular Profiling of Lung Cancer.", My Cancer Genome, https://www.mycancergenome.org/content/disease/lung-cancer/
Lubin, J.H. et al. (1995), "Lung Cancer in Radon-Exposed Miners and Estimation of Risk From Indoor Exposure.", JNCI Journal of the National Cancer Institute. 87(11):817-27. doi:10.1093/jnci/87.11.817.
Luo, P. et al. (2019), "MiR-223-3p functions as a tumor suppressor in lung squamous cell carcinoma by miR-223-3p-mutant p53 regulatory feedback loop.", Journal of Experimental & Clinical Cancer Research, 38(1):1–12. doi: 10.1186/s13046-019-1079-1.
Massion, P.P. & D.P. Carbone (2003), "The molecular basis of lung cancer: molecular abnormalities and therapeutic implications.", Resp. Res. 4(1):12. doi:10.1186/1465-9921-4-12 .
McCubrey, J. A. et al. (2006), "Roles of the Raf/MEK/ERK pathway in cell growth, malignant transformation and drug resistance.", Biochimica et biophysica acta, 1773(8): 1263-84, doi: 10.1016/j.bbamcr.2006.10.001.
Milholland, B. et al. (2017), "Mutation rates in humans and mice.", Nat. Commun. 8(May):1–8, doi:10.1038/ncomms15183.
Miller, R.C. et al. 1995, "The Biological Effectiveness of Radon-Progeny Alpha Particles. II. Oncogenic Transformation as a Function of Linear Energy Transfer. The Biological Effectiveness of Radon-Progeny Alpha Particles.", Radiat. Res., 142(1):54–60, doi: 10.2307/3578966.
Miller, R.C. et al. (1999), "The oncogenic transforming potential of the passage of single particles through mammalian cell nuclei.", Proceedings of the National Academy of Sciences, 96(1):19-22, doi: 10.1073/pnas.96.1.19.
Monchaux, G. et al. (1994), "Carcinogenic and Cocarcinogenic Effects of Radon and Radon Daughters in Rats.", Environmental Health Perspectives, 102(1):64-73, doi: 10.1289/ehp.9410264
Paik, P.K. et al. (2012), "Driver Mutations Determine Survival in Smokers and never-smokers with stage IIIB/IV lung adenocarcinomas.", Cancer, 118(23):5840-5847, doi:10.1002/cncr.27637.
Panov, S.Z. (2005), "Molecular biology of the lung cancer.", Radiology and Oncology 39(3):197–210.
Poulos, R.C. et al. (2018), "Analysis of 7,815 cancer exomes reveals associations between mutational processes and somatic driver mutations.", PLoS Genet., 14(11):e1007779, doi:10.1371/journal.pgen.1007779.
Ramkissoon, A. et al. (2018), "Histopathologic Analysis of Lung Cancer Incidence Associated with Radon Exposure among Ontario Uranium Miners.", International Journal of Environmental Research and Public Health 15(11):2413. doi:10.3390/ijerph15112413.
Robertson, A. et al. (2013), "The cellular and molecular carcinogenic effects of radon exposure.", International Journal of Molecular Sciences. 14(7):14024-63. doi:10.3390/ijms140714024.
Roth, J.A. et al. (1996), "Retrovirus-mediated wild-type p53 gene transfer to tumors of patients with lung cancer.", Nature Medicine, 2(9):985-91, doi: 10.1038/nm0996-985.
Saini, N. & D.A. Gordenin (2018), "Review Somatic Mutation Load and Spectra: A Record of DNA Damage and Repair in Healthy Human Cells.", 686(June):672–686, doi:10.1002/em.
Salk, J.J., M.W. Schmitt & L.A. Loeb (2018), "Enhancing the accuracy of next- generation sequencing for detecting rare and subclonal mutations.", Nat. Publ. Gr, 19(5):269–285, doi:10.1038/nrg.2017.117.
Sanders, H.R. & M. Albitar (2010), "Somatic mutations of signaling genes in non-small-cell lung cancer.", Cancer Genet Cytogenet. 203(1):7–15. doi:10.1016/j.cancergencyto.2010.07.134.
Sasai, K. et al. (2011), "Oncogene-Mediated Human Lung Epithelial Cell Transformation Produces Adenocarcinoma Phenotypes In Vivo.", Cancer Res., 71(7):2541–4950, doi:10.1158/0008-5472.CAN-10-2221.
Sato, M. et al. (2006), "Multiple oncogenic changes (K-RAS(V12), p53 knockdown, mutant EGFRs, p16 bypass, telomerase) are Not sufficient to confer a full malignant phenotype on human bronchial epithelial cells.", Cancer Res., 66(4):2116–2128, doi:10.1158/0008-5472.CAN-05-2521.
Suzuki, K. & T.K. Hei (1996), "Mutation induction in gamma-irradiated primary human bronchial epithelial cells and molecular analysis of the HPRT- mutants.", Mutat Res., 349(1):33-41. doi: 10.1016/0027-5107(95)00123-9.
Taylor, J.A. et al. (1994), "p53 mutation hotspot in radon-associated lung cancer.", The Lancet, 343(8889):86-7. doi: 10.1016/S0140-6736(94)90818-4.
Tomasetti, C., B. Vogelstein & G. Parmigiani (2013), "Half or more of the somatic mutations in cancers of self-renewing tissues originate prior to tumor initiation.", Proc. Natl. Acad. Sci. U.S.A., 110(6):1999–2004, doi:10.1073/pnas.1221068110.
Vahakangas, K.H. et al. (1992), "Mutations of p53 and ras genes in radon-associated lung cancer from uranium miners.", The Lancet. 339(8793):576-80, doi: 10.1016/0140-6736(92)90866-2.
Varella-garcia M. (2009), "Chromosomal and genomic changes in lung cancer.", Cell adhesion & migration, 4(1):100-6, doi: 10.4161/cam.4.1.10884.
Ventura, A. et al. (2007), "Restoration of p53 function leads to tumour regression in vivo.", Nature 445(7128):661-5. doi:10.1038/nature05541.
Vogelstein, B. & K.W. Kinzler (2004), "Cancer genes and the pathways they control.", Nat. Med, 10(8):789–799. doi:10.1038/nm1087.
Wang, L. et al. (2018), "K-ras mutation promotes ionizing radiation-induced invasion and migration of lung cancer in part via the Cathepsin L / CUX1 pathway.", Exp. Cell Res., 362(2):424–435. doi:10.1016/j.yexcr.2017.12.006.
Zhu, L.X. et al. (1996), "Cellular and Molecular Analysis of Mutagenesis Induced by Charged Particles of Defined Linear Energy Transfer.", Radiat Res. 145(3):251-259.